L-arginine biosynthesis in Corynebacterium kroppenstedtii (strain DSM 44385 / JCM 11950 / CIP 105744 / CCUG 35717)

Class: Amino-acid biosynthesis

Sub-pathway: L-arginine from L-ornithine and carbamoyl phosphate
Step 2 of 3: Argininosuccinate synthase, gene argG (ckrop_0842), UniProt C4LIE1, EC 6.3.4.5
  L-citrulline + L-aspartate + ATP = 2-(N(omega)-L-arginino)succinate + AMP + diphosphate + H(+) [RHEA:10932]
  Location: Cytoplasm
  Evidence for the pathway: by sequence model

Sub-pathway: N(2)-acetyl-L-ornithine from L-glutamate
Step 3 of 4: N-acetyl-gamma-glutamyl-phosphate reductase, gene argC (ckrop_0836), UniProt C4LID5, EC 1.2.1.38
  N-acetyl-L-glutamate 5-semialdehyde + phosphate + NADP(+) = N-acetyl-L-glutamyl 5-phosphate + NADPH + H(+) [RHEA:21588]
  Location: Cytoplasm
  Function: Catalyzes the NADPH-dependent reduction of N-acetyl-5-glutamyl phosphate to yield N-acetyl-L-glutamate 5-semialdehyde.
  Evidence for the pathway: by sequence model
